MNXR106467: reaction in the MetaNetX namespace

Reaction: Cytochrome a = heme b
Not balanced or not checked.
Compounds:
- Cytochrome a (MNXM11241; keggC:C05783)
- heme b (MNXM249; chebi:60344), C34H30FeN4O4, charge -2, SMILES C=CC1=C(C)C2=CC3=C(C=C)C(C)=C4C=C5C(C)=C(CCC(=O)[O-])C6=[N+]5[Fe-2]5(N7C(=CC1=[N+]25)C(C)=C(CCC(=O)[O-])C7=C6)N43

The same reaction in each source database:
- KEGG R00312: Heme <=> Cytochrome a
